TMEM255B (Homo sapiens): relations recorded in Comparative Toxicogenomics Database
Pathway Commons computed the links between genes from records about chemicals. Many just mean that two genes share a chemical or a treatment in the cited papers.

TMEM255B is affected by Aflatoxin B2 alpha [PMID 30157460]; Arsenic [PMID 32525701]; BKM120 [PMID 36139627]; CGP 52608 [PMID 28238834]; aristolochic acid A [PMID 33212167]; atrazine [PMID 22378314, 25929836]; benzo[e]pyrene [PMID 30157460]; methapyrilene [PMID 30157460]; sotorasib [PMID 36139627]; trametinib [PMID 36139627].
TMEM255B is in a complex with RORA.